HER receptors and their ligands
The epidermal growth factor receptor family in breast cancer. Angelos K Koutras, et al. Onco Targets Ther. 2008;1:5-19. PMC2994209, F1

HER receptors and their ligands. Despite their structural homology, HER receptors differ in their ligand specificities. Some of these ligands bind exclusively to EGFR, such as EGF, TGF-α, and AREG, or bind exclusively to HER-4, such as NRG3 and NRG4. Others have a dual specificity. So far, no ligand has been described for HER-2, whereas HER-3 is characterized by impaired kinase activity. HER receptors achieve activation by forming ligand-bound homo-and/or heterodimeric receptor complexes. Ten possible dimers can be formed (Only a few examples of dimers are presented here). HER-2 is known to be the preferred heterodimerisation partner for EGFR, HER-3 and HER-4. The HER-2/HER-3 heterodimer constitutes the most mitogenic dimer in the family. The HER complexes signal from the cell surface to the nucleus through numerous downstream pathways such as phosphatidylinositol 3-kinase (PI3-K)-Akt, Ras-Raf-MEK-MAPK-dependent pathway, PLC–PKC, and JAK/STAT. These signaling cascades eventually transmit their signal to TFs, which affect the transcription of target genes, regulating critical tumorigenic processes including proliferation, differentiation, apoptosis, angiogenesis, and migration.Abbreviations: EGF, epidermal growth factor; TGF-α, transforming growth factor-α; HB-EGF, heparin-binding EGF-like ligand; AREG, amphiregulin; EREG, Epiregulin; BTC, Betacellulin; NRG, neuregulin; PI3-K, phosphatidylinositol 3-kinase; MAPK, mitogen-activated protein kinase; MEK, MAPK/extracellular signal-regulated kinase (Erk) kinase; PLC, phospholipase C; PKC, protein kinase C; JAK, janus kinase; STAT, signal transducer and activator of transcription; TFs, transcription factors.

Automatic matches of the figure's words to Homo sapiens gene names (unchecked): EGF, TGFA, NRG3, NRG1, NRG4, NRG2, HBEGF, AREG, EREG, EGFR
